Relations of Homo sapiens H4C15 in Comparative Toxicogenomics Database, through Pathway Commons
Pathway Commons computed the links between genes from records about chemicals. Many just mean that two genes share a chemical or a treatment in the cited papers.

H4C15 has its expression controlled by INS [PMID 28628672].
H4C15 has its state changed by AHCY [PMID 17698632, 18487201]; ALDH1A1 [PMID 17079450, 27793605]; ALDH1A2 [PMID 10862743, 12547725, 16166285, 16368932, 16818722, 16982809 and 4 more]; ALDH1A3 [PMID 16207763, 16836633, 17079450, 17473173, 17526768, 18831967 and 1 more]; AQP7 [PMID 11972053, 32406909]; AQP9 [PMID 11972053, 19341753, 32406909]; AS3MT [PMID 28537708, 32406909]; CES1 [PMID 15657354, 18499340]; CTSL [PMID 23968587, 32406909]; CYP26A1 [PMID 17079450, 18059332]; CYP26B1 [PMID 17079450, 29379198]; DDC [PMID 11445284, 17698632]; FLOT1 [PMID 22669515, 25895662]; FLOT2 [PMID 22669515, 25895662]; GH1 [PMID 17311540, 17324600, 17698632]; GSTO1 [PMID 16930657, 32406909]; HCAR2 [PMID 16386710, 17079450]; HCAR3 [PMID 16386710, 17079450]; HMOX1 [PMID 17079450, 21660147]; IL1B [PMID 15382119]; MTHFR [PMID 7647779, 17698632, 19646848]; OGA; PNP [PMID 12928150, 19248796, 32406909]; PPARG [PMID 17079450]; PTGDS [PMID 16386710, 17079450].
H4C15 has its state changed by PTGS1 [PMID 16386710, 17079450]; RDH10 [PMID 16982809, 17079450]; SDR16C5 [PMID 17079450, 27793605]; SELENBP1 [PMID 15964820, 29255262]; SLC28A1 [PMID 17698632, 19139132]; SLCO1B1 [PMID 16479312, 32406909]; TNF.
H4C15 is affected by (+)-catechin [PMID 24763279]; 1-chloro-2,4-dinitrobenzene [PMID 29267982]; 17beta-estradiol [PMID 16489025]; 2,3,7,8-tetrachlorodibenzodioxine [PMID 16489025, 19056653]; 3-isobutyl-1-methyl-7H-xanthine [PMID 28628672]; 5-aza-2'-deoxycytidine [PMID 15657354]; 5-azacytidine [PMID 17698632]; 9-cis-retinoic acid [PMID 15964820]; CGP 52608 [PMID 28238834]; N(alpha)-methyl-L-tryptophan [PMID 31054353]; N-benzyloxycarbonyl-L-leucyl-L-leucyl-L-leucinal [PMID 15857753]; Salmeterol xinafoate [PMID 15531761]; acetylsalicylic acid [PMID 16893520]; aflatoxin B1 [PMID 27153756]; all-trans-retinoic acid [PMID 7501971, 16613989, 16845368, 17079450, 17185360, 17428788 and 5 more]; arsenite(3-) [PMID 32406909]; bisphenol A [PMID 28628672, 33670352]; bisphenol F [PMID 28628672]; budesonide [PMID 18951874]; butyric acid [PMID 15103026]; chloromethylisothiazolinone [PMID 29267982]; cinnamaldehyde [PMID 29267982]; copper(II) sulfate [PMID 19549813]; curcumin [PMID 17198877]; cyclosporin A [PMID 22147139].
H4C15 is affected by cylindrospermopsin [PMID 24921660]; dexamethasone [PMID 12070353, 15382119, 28628672]; dimethyl sulfoxide [PMID 15964820]; doxorubicin [PMID 29803840]; entinostat [PMID 15059916]; enzyme inhibitor [PMID 23301498]; fluticasone [PMID 15531761]; gold molecular entity [PMID 34973136]; homocysteine [PMID 17698632]; hydrogen peroxide [PMID 18951874]; indometacin [PMID 28628672]; iron dichloride [PMID 35984750]; lipopolysaccharide [PMID 15382119]; methoxyacetic acid [PMID 15103026, 18199887]; methylarsonous acid [PMID 19732783]; mocetinostat [PMID 19215824]; nickel dichloride [PMID 16522665]; panobinostat [PMID 19215824]; progesterone [PMID 15857753]; propanal [PMID 26079696]; quizartinib [PMID 34665271]; ribonucleotide; silicon dioxide [PMID 25895662]; sodium arsenite [PMID 19732783]; sulindac [PMID 11906190].
H4C15 is affected by testosterone [PMID 33359661]; theophylline [PMID 18951874]; trichostatin A [PMID 12070353, 16009488, 16740727, 17330857, 17698632, 19503093]; tunicamycin [PMID 29453283]; valproic acid [PMID 15103026, 19924110].
H4C15 is in a complex with CCNA1; CSF2; G3BP1; MGMT; PLAUR; PTEN; PTGS2; RARB; RBP1; RORA; SLC1A2; TGM2.